# sutR

Organism: Escherichia coli K-12 MG1655
Source: RegulonDB 14.5
Location: 1506172-1506708, forward strand
Promoter sequences: the transcription start is the capital letter

Genes in order:
1. sutR (b1434): DNA-binding transcriptional dual regulator SutR

Transcription units:
- sutR, from promoter sutRp (sigma70), start -22 from sutR, sequence gtgcgttatagcgtacaggcaccgtagcatttgtccgttataacgcacaagtgataaactTccgttttgccggaggagtcg; activated by SutR; repressed by SutR. Weak evidence.
